Isopentenyl diphosphate biosynthesis via DXP pathway in Sodalis glossinidius (strain morsitans)

Class: Isoprenoid biosynthesis

Sub-pathway: isopentenyl diphosphate from 1-deoxy-D-xylulose 5-phosphate
Step 1 of 6: 1-deoxy-D-xylulose 5-phosphate reductoisomerase, gene dxr (SG1939), UniProt Q2NRL1, EC 1.1.1.267
  1-deoxy-D-xylulose 5-phosphate + NADPH + H(+) => 2-C-methyl-D-erythritol 4-phosphate + NADP(+) [RHEA:13717]
  Cofactors: Mg(2+), Mn(2+)
  Function: Catalyzes the NADPH-dependent rearrangement and reduction of 1-deoxy-D-xylulose-5-phosphate (DXP) to 2-C-methyl-D-erythritol 4-phosphate (MEP).
  Evidence for the pathway: by sequence model
Step 2 of 6: 2-C-methyl-D-erythritol 4-phosphate cytidylyltransferase, gene ispD (SG0526), UniProt Q2NVM4, EC 2.7.7.60
  2-C-methyl-D-erythritol 4-phosphate + CTP + H(+) = 4-CDP-2-C-methyl-D-erythritol + diphosphate [RHEA:13429]
  Function: Catalyzes the formation of 4-diphosphocytidyl-2-C-methyl-D-erythritol from CTP and 2-C-methyl-D-erythritol 4-phosphate (MEP).
  Evidence for the pathway: by sequence model
Step 3 of 6: 4-diphosphocytidyl-2-C-methyl-D-erythritol kinase, gene ispE (SG1879), UniProt Q2NRS1, EC 2.7.1.148
  4-CDP-2-C-methyl-D-erythritol + ATP = 4-CDP-2-C-methyl-D-erythritol 2-phosphate + ADP + H(+) [RHEA:18437]
  Evidence for the pathway: by sequence model
Step 4 of 6: 2-C-methyl-D-erythritol 2,4-cyclodiphosphate synthase, gene ispF (SG0527), UniProt Q2NVM3, EC 4.6.1.12
  4-CDP-2-C-methyl-D-erythritol 2-phosphate = 2-C-methyl-D-erythritol 2,4-cyclic diphosphate + CMP [RHEA:23864]
  Cofactors: a divalent metal cation
  Function: Involved in the biosynthesis of isopentenyl diphosphate (IPP) and dimethylallyl diphosphate (DMAPP), two major building blocks of isoprenoid compounds. Catalyzes the conversion of 4-diphosphocytidyl-2-C-methyl-D-erythritol 2-phosphate (CDP-ME2P) to 2-C-methyl-D-erythritol 2,4-cyclodiphosphate (ME-CPP) with a corresponding release of cytidine 5-monophosphate (CMP).
  Evidence for the pathway: by sequence model
Step 5 of 6: 4-hydroxy-3-methylbut-2-en-1-yl diphosphate synthase (flavodoxin), gene ispG (SG1760), UniProt Q2NS40, EC 1.17.7.3
  (2E)-4-hydroxy-3-methylbut-2-enyl diphosphate + oxidized [flavodoxin] + H2O + 2 H(+) = 2-C-methyl-D-erythritol 2,4-cyclic diphosphate + reduced [flavodoxin] [RHEA:43604]
  Cofactors: [4Fe-4S] cluster
  Evidence for the pathway: by sequence model
Step 6 of 6: 4-hydroxy-3-methylbut-2-enyl diphosphate reductase, gene ispH (SG0417), UniProt Q2NVY3, EC 1.17.7.4
  isopentenyl diphosphate + 2 oxidized [2Fe-2S]-[ferredoxin] + H2O = (2E)-4-hydroxy-3-methylbut-2-enyl diphosphate + 2 reduced [2Fe-2S]-[ferredoxin] + 2 H(+) [RHEA:24488]
  dimethylallyl diphosphate + 2 oxidized [2Fe-2S]-[ferredoxin] + H2O = (2E)-4-hydroxy-3-methylbut-2-enyl diphosphate + 2 reduced [2Fe-2S]-[ferredoxin] + 2 H(+) [RHEA:24825]
  Cofactors: [4Fe-4S] cluster
  Function: Catalyzes the conversion of 1-hydroxy-2-methyl-2-(E)-butenyl 4-diphosphate (HMBPP) into a mixture of isopentenyl diphosphate (IPP) and dimethylallyl diphosphate (DMAPP). Acts in the terminal step of the DOXP/MEP pathway for isoprenoid precursor biosynthesis.
  Evidence for the pathway: by sequence model
